Curated chemical-gene interactions, Comparative Toxicogenomics Database
Organism: Homo sapiens

The compound results in increased expression of mRNA:
- CDKN1A, GADD45A, MCL1, PMAIP1, TP73 (PMID 37760451)

The compound results in decreased expression of protein:
- BCL2, FLT3, MCL1 (PMID 37754227)

The compound results in increased cleavage of protein:
- CASP3 (PMID 37760451)

Interactions in context:
- BBC3 protein affects the susceptibility to the compound (PMID 37956312)
- BBC3 protein affects the susceptibility to [the compound co-treated with pitavastatin] (PMID 37956312)
- [Cisplatin co-treated with the compound] results in increased cleavage of CASP3 protein (PMID 37760451)
- Cisplatin promotes the reaction [the compound results in increased cleavage of CASP3 protein] (PMID 37760451)
- [Cisplatin co-treated with the compound] results in increased expression of CDKN1A mRNA (PMID 37760451)
- TP73 protein affects the reaction [the compound results in increased expression of CDKN1A mRNA] (PMID 37760451)
- 9H-purine-9-propanamine, 6-amino-8-((6-iodo-1,3-benzodioxol-5-yl)thio)-N-(1-methylethyl)- promotes the reaction [the compound results in decreased expression of FLT3 protein] (PMID 37754227)
- [Cisplatin co-treated with the compound] results in increased expression of GADD45A mRNA (PMID 37760451)
- TP73 protein affects the reaction [the compound results in increased expression of GADD45A mRNA] (PMID 37760451)
- [9H-purine-9-propanamine, 6-amino-8-((6-iodo-1,3-benzodioxol-5-yl)thio)-N-(1-methylethyl)- co-treated with the compound] results in decreased expression of MCL1 protein (PMID 37754227)
- Cisplatin promotes the reaction [the compound results in increased expression of MCL1 mRNA] (PMID 37760451)
- [Cisplatin co-treated with the compound] results in increased expression of PMAIP1 mRNA (PMID 37760451)
- TP73 protein affects the reaction [the compound results in increased expression of PMAIP1 mRNA] (PMID 37760451)
- [Cisplatin co-treated with the compound] results in increased expression of TP73 mRNA (PMID 37760451)
- the compound promotes the reaction [Cisplatin results in increased expression of TP73 protein] (PMID 37760451)
- TP73 protein affects the reaction [the compound results in increased expression of TP73 mRNA] (PMID 37760451, 37760451)

Effects on cell and tissue processes:
- Cisplatin promotes the reaction [the compound results in increased apoptotic process], in Breast, Cell Line, Tumor (PMID 37760451)
- the compound promotes the reaction [9H-purine-9-propanamine, 6-amino-8-((6-iodo-1,3-benzodioxol-5-yl)thio)-N-(1-methylethyl)- results in increased apoptotic process], in Blood, Cell Line, Tumor (PMID 37754227)
- the compound promotes the reaction [Cisplatin results in increased apoptotic process], in Breast, Cell Line, Tumor (PMID 37760451)
- the compound results in increased apoptotic process, in Breast, Cell Line, Tumor (PMID 37760451)
- Cisplatin promotes the reaction [the compound results in decreased cell population proliferation], in Breast, Cell Line, Tumor (PMID 37760451)
- the compound promotes the reaction [Cisplatin results in decreased cell population proliferation], in Breast, Cell Line, Tumor (PMID 37760451)
- the compound results in decreased cell population proliferation, in Breast, Cell Line, Tumor (PMID 37760451)
- Dexamethasone promotes the reaction [[the compound results in increased susceptibility to pitavastatin] which results in decreased cellular metabolic process], in Plasma Cells, Cell Line, Tumor (PMID 37956312)
- Dexamethasone promotes the reaction [[the compound results in increased susceptibility to Simvastatin] which results in decreased cellular metabolic process], in Plasma Cells, Cell Line, Tumor (PMID 37956312)
- [FTI 277 co-treated with the compound] results in decreased cellular metabolic process, in Plasma Cells, Cell Line, Tumor (PMID 37956312)
- [GGTI 298 co-treated with the compound] results in decreased cellular metabolic process, in Plasma Cells, Cell Line, Tumor (PMID 37956312)
- Mevalonic Acid inhibits the reaction [[the compound co-treated with Simvastatin] results in decreased cellular metabolic process], in Plasma Cells, Cell Line, Tumor (PMID 37956312)
- Mevalonic Acid inhibits the reaction [[the compound results in increased susceptibility to Simvastatin] which results in decreased cellular metabolic process], in Plasma Cells, Cell Line, Tumor (PMID 37956312)
- NR3C1 protein affects the reaction [Dexamethasone promotes the reaction [[the compound results in increased susceptibility to pitavastatin] which results in decreased cellular metabolic process]], in Plasma Cells, Cell Line, Tumor (PMID 37956312)
- NR3C1 protein affects the reaction [Dexamethasone promotes the reaction [[the compound results in increased susceptibility to Simvastatin] which results in decreased cellular metabolic process]], in Plasma Cells, Cell Line, Tumor (PMID 37956312)
- NR3C1 protein affects the reaction [[the compound results in increased susceptibility to Dexamethasone] which results in decreased cellular metabolic process], in Plasma Cells, Cell Line, Tumor (PMID 37956312)
- [the compound co-treated with 9H-purine-9-propanamine, 6-amino-8-((6-iodo-1,3-benzodioxol-5-yl)thio)-N-(1-methylethyl)-] results in decreased cellular metabolic process, in Blood, Cell Line, Tumor (PMID 37754227)
- the compound promotes the reaction [9H-purine-9-propanamine, 6-amino-8-((6-iodo-1,3-benzodioxol-5-yl)thio)-N-(1-methylethyl)- results in decreased cellular metabolic process], in Blood, Cell Line, Tumor (PMID 37754227)
- the compound promotes the reaction [9H-purine-9-propanamine, 6-amino-8-((6-iodo-1,3-benzodioxol-5-yl)thio)-N-(1-methylethyl)- results in decreased cellular metabolic process], in Leukocytes, Mononuclear, Tumor Cells, Cultured (PMID 37754227)
- the compound promotes the reaction [Cisplatin results in decreased cellular metabolic process], in Breast, Cell Line, Tumor (PMID 37760451)
- the compound promotes the reaction [Simvastatin results in decreased cellular metabolic process], in Plasma Cells, Cell Line, Tumor (PMID 37956312)
- the compound results in decreased cellular metabolic process, in Breast, Cell Line, Tumor (PMID 37760451)
- the compound results in decreased cellular metabolic process, in Blood, Cell Line, Tumor (PMID 37754227)
- the compound results in decreased cellular metabolic process, in Leukocytes, Mononuclear, Tumor Cells, Cultured (PMID 37754227)
- [the compound results in increased susceptibility to Dexamethasone] which results in decreased cellular metabolic process, in Plasma Cells, Cell Line, Tumor (PMID 37956312)
- [the compound results in increased susceptibility to pitavastatin] which results in decreased cellular metabolic process, in Plasma Cells, Cell Line, Tumor (PMID 37956312)
- [the compound results in increased susceptibility to Simvastatin] which results in decreased cellular metabolic process, in Plasma Cells, Cell Line, Tumor (PMID 37956312)
- [Simvastatin co-treated with the compound] results in decreased cellular metabolic process, in Plasma Cells, Cell Line, Tumor (PMID 37956312)
- [[Cisplatin co-treated with the compound] affects mitotic cell cycle process] which results in increased G0 to G1 transition, in Breast, Cell Line, Tumor (PMID 37760451)
- [the compound affects mitotic cell cycle process] which results in increased G0 to G1 transition, in Breast, Cell Line, Tumor (PMID 37760451)
- [[Cisplatin co-treated with the compound] affects mitotic cell cycle process] which results in increased G2/M transition of mitotic cell cycle, in Breast, Cell Line, Tumor (PMID 37760451)
- [Cisplatin co-treated with the compound] affects mitotic cell cycle process, in Breast, Cell Line, Tumor (PMID 37760451)
- [[Cisplatin co-treated with the compound] affects mitotic cell cycle process] which results in increased mitotic S phase, in Breast, Cell Line, Tumor (PMID 37760451)
- the compound affects mitotic cell cycle process, in Breast, Cell Line, Tumor (PMID 37760451)

Compound: S63845 (MeSH C000614727)
